Organisms with evidence: Glycine max, Pisum sativum
Source: MetaCyc

Steps:
1. L-asparagine + a 2-oxo carboxylate <=> 2-oxosuccinamate + a proteinogenic amino acid (EC 2.6.1.14)
   enzyme: asparagine aminotransferase, gene not recorded; cofactors: pyridoxal 5'-phosphate; inhibited by L-serine (competitive), carboxymethoxylamine
2. 2-oxosuccinamate + a reduced unknown electron carrier => 2-hydroxysuccinamate + an oxidized unknown electron carrier
   no enzyme is linked to this step in the database
3. 2-oxosuccinamate + H2O => oxaloacetate + ammonium (EC 3.5.1.3)
   enzyme: 2-oxosuccinamate deamidase, gene not recorded
   follows step 1

Pathway name: L-asparagine degradation II

Identifier: PWY-4002
Pathway class: L-asparagine Degradation
Expected taxonomic range: Embryophyta
Expected taxonomic range: Embryophyta
References: PMID 6407397

Summary:
Asparagine is the first amino acid discovered in plants, where it is the major nitrogen transport and storage compound. In plants, asparagine is metabolized in two routes, via asparaginase ( L-asparagine degradation I) or via asparagine aminotransferase (this pathway). Studies in pea suggested that the predominant route differs in different tissues. The asparaginase pathway predominates in seeds, whereas the aminotransferase pathway predominates in leaves [Ireland81].

In the asparagine aminotransferase pathway, the product 2-oxosuccinamate could either be reduced to 2-hydroxysuccinamate or deaminated to oxaloacetate. 2-oxosuccinamate deaminase activity was co-detected with asparagine aminotransferase in soybean leaves [Streeter77]. Whereas, feeding experiment using pea leaves showed a high amount of 2- hydroxysuccinamate formed from asparagines [Lloyd78]. It is not clear which path is more relevant and the consequent reactions that further metabolize 2-hydroxysuccinamate [PMID 6407397].
